salicylaldehyde isonicotinoyl hydrazone
Oryctolagus cuniculus, Comparative Toxicogenomics Database, MeSH C413684

Salicylaldehyde isonicotinoyl hydrazone results in decreased activity of protein:
- CYP1A1, CYP1A2 (PMID 15588138)

Interactions in context:
- [salicylaldehyde isonicotinoyl hydrazone co-treated with Daunorubicin] results in increased activity of CYP1A1 protein (PMID 15588138)
- [salicylaldehyde isonicotinoyl hydrazone co-treated with Doxorubicin] results in increased activity of CYP1A1 protein (PMID 15588138)
- [salicylaldehyde isonicotinoyl hydrazone co-treated with Daunorubicin] results in increased activity of CYP1A2 protein (PMID 15588138)
- [salicylaldehyde isonicotinoyl hydrazone co-treated with Doxorubicin] results in increased activity of CYP1A2 protein (PMID 15588138)
